LINC02449 (Homo sapiens): relations recorded in Comparative Toxicogenomics Database

LINC02449 is affected by BKM120 [PMID 36139627]; acrylamide [PMID 32763439]; sotorasib [PMID 36139627]; trametinib [PMID 36139627].